Organism: Mycobacterium leprae (strain Br4923)

Sub-pathway: dUMP from dCTP
Step 1 of 1: dCTP deaminase, dUMP-forming, gene dcd (MLBr02507), UniProt B8ZTC3, EC 3.5.4.30
  dCTP + 2 H2O = dUMP + NH4(+) + diphosphate [RHEA:19205]
  Function: Bifunctional enzyme that catalyzes both the deamination of dCTP to dUTP and the hydrolysis of dUTP to dUMP without releasing the toxic dUTP intermediate.
  Evidence for the pathway: by sequence model

Sub-pathway: dUMP from dCTP (dUTP route)
Step 2 of 2: Deoxyuridine 5'-triphosphate nucleotidohydrolase, gene dut (MLBr01028), UniProt B8ZQW4, EC 3.6.1.23
  dUTP + H2O = dUMP + diphosphate + H(+) [RHEA:10248]
  Cofactors: Mg(2+)
  Function: This enzyme is involved in nucleotide metabolism: it produces dUMP, the immediate precursor of thymidine nucleotides and it decreases the intracellular concentration of dUTP so that uracil cannot be incorporated into DNA.
  Evidence for the pathway: by sequence model

Pathway: dUMP biosynthesis (pyrimidine metabolism) in Mycobacterium leprae (strain Br4923).
